Pathway: menaquinone biosynthesis
Organism: Bacillus cytotoxicus (strain DSM 22905 / CIP 110041 / 391-98 / NVH 391-98)

Class: Quinol/quinone metabolism

Member: 2-succinyl-5-enolpyruvyl-6-hydroxy-3-cyclohexene-1-carboxylate synthase, gene menD (Bcer98_3493), UniProt A7GU91, EC 2.2.1.9
  isochorismate + 2-oxoglutarate + H(+) = 5-enolpyruvoyl-6-hydroxy-2-succinyl-cyclohex-3-ene-1-carboxylate + CO2 [RHEA:25593]
  Cofactors: Mg(2+), Mn(2+), thiamine diphosphate
  Function: Catalyzes the thiamine diphosphate-dependent decarboxylation of 2-oxoglutarate and the subsequent addition of the resulting succinic semialdehyde-thiamine pyrophosphate anion to isochorismate to yield 2-succinyl-5-enolpyruvyl-6-hydroxy-3-cyclohexene-1-carboxylate (SEPHCHC).
  Evidence for the pathway: by sequence model
Member: 2-succinylbenzoate--CoA ligase, gene menE (Bcer98_3490), UniProt A7GU88, EC 6.2.1.26
  2-succinylbenzoate + ATP + CoA = 2-succinylbenzoyl-CoA + AMP + diphosphate [RHEA:17009]
  Evidence for the pathway: by sequence model

Sub-pathway: menaquinol from 1,4-dihydroxy-2-naphthoate
Step 2 of 2: Demethylmenaquinone methyltransferase, gene menG (Bcer98_1236), UniProt A7GN50, EC 2.1.1.163
  a 2-demethylmenaquinol + S-adenosyl-L-methionine = a menaquinol + S-adenosyl-L-homocysteine + H(+) [RHEA:42640]
  Evidence for the pathway: by sequence model
